Reaction: Starch (MNXM725905) = Dextrin (MNXM737240)
Not balanced or not checked.
Compounds:
- Starch (MNXM725905; seedM:cpd11657)
- Dextrin (MNXM737240; seedM:cpd11594)

The same reaction in each source database:
- ModelSEED: Starch = Dextrin

Names: alpha-amylase; AAMYL; alpha-amylase, AMY3, putative / 1,4-alpha-D-glucan glucanohydrolase, putative; R_R02108_p
EC numbers: 3.2.1.1 (alpha-amylase)
Source identifiers: ModelSEED rxn09952, ModelSEED rxn31228
MetaNetX MNXR152719
